AMP biosynthesis via de novo pathway in Natranaerobius thermophilus (strain ATCC BAA-1301 / DSM 18059 / JW/NM-WN-LF)

Class: Purine metabolism

Sub-pathway: AMP from IMP
Step 1 of 2: Adenylosuccinate synthetase, gene purA (Nther_2909), UniProt B2A449, EC 6.3.4.4
  IMP + L-aspartate + GTP = N(6)-(1,2-dicarboxyethyl)-AMP + GDP + phosphate + 2 H(+) [RHEA:15753]
  Cofactors: Mg(2+)
  Location: Cytoplasm
  Evidence for the pathway: by sequence model
